Compound: 9-Fluoroprednisolone
KEGG compound C14484
Also called: Isoflupredone

Properties:
- Formula: C21H27FO5
- Exact mass: 378.1843
- Mol weight: 378.43

Cross-references:
- CAS: 338-95-4
- PubChem: 17395484
- NIKKAJI: J5.682K
